1,4-dihydroxy-2-naphthoate biosynthesis in Staphylococcus saprophyticus subsp. saprophyticus (strain ATCC 15305 / DSM 20229 / NCIMB 8711 / NCTC 7292 / S-41)

Class: Quinol/quinone metabolism

Sub-pathway: 1,4-dihydroxy-2-naphthoate from chorismate
Step 2 of 7: 2-succinyl-5-enolpyruvyl-6-hydroxy-3-cyclohexene-1-carboxylate synthase, gene menD (SSP1748), UniProt Q49WG6, EC 2.2.1.9
  isochorismate + 2-oxoglutarate + H(+) = 5-enolpyruvoyl-6-hydroxy-2-succinyl-cyclohex-3-ene-1-carboxylate + CO2 [RHEA:25593]
  Cofactors: Mg(2+), Mn(2+), thiamine diphosphate
  Evidence for the pathway: by sequence model
Step 6 of 7: 1,4-dihydroxy-2-naphthoyl-CoA synthase, gene menB (SSP1746), UniProt Q49WG8, EC 4.1.3.36
  2-succinylbenzoyl-CoA + H(+) = 1,4-dihydroxy-2-naphthoyl-CoA + H2O [RHEA:26562]
  Cofactors: hydrogencarbonate
  Function: Converts o-succinylbenzoyl-CoA (OSB-CoA) to 1,4-dihydroxy-2-naphthoyl-CoA (DHNA-CoA).
  Evidence for the pathway: by sequence model
